MNXR191987: propanoyl-CoA:oxaloacetate C-propanoyltransferase (thioester-hydrolysing, 1-carboxyethyl-forming)

Reaction: (2S,3S)-2-methylcitrate + H(+) + CoA = propanoyl-CoA + oxaloacetate + H2O
Mass and charge balanced.
EC numbers: 2.3.3.5 (2-methylcitrate synthase)

The same reaction in each source database:
- KEGG R00931 (propanoyl-CoA:oxaloacetate C-propanoyltransferase (thioester-hydrolysing, 1-carboxyethyl-forming); 2-methylcitrate oxaloacetate-lyase): 2-Methylcitrate + CoA <=> Propanoyl-CoA + Oxaloacetate + H2O
- MetaCyc 2-METHYLCITRATE-SYNTHASE-RXN: propanoyl-CoA + H2O + oxaloacetate <=> (2S,3S)-2-methylcitrate + coenzyme A + H+
- Rhea 23780: propanoyl-CoA + oxaloacetate + H2O = (2S,3S)-2-methylcitrate + CoA + H(+)
- ModelSEED rxn17392 (2-methylcitrate synthase; 2-METHYLCITRATE-SYNTHASE-RXN.c; 2-methylcitrate oxaloacetate-lyase; MCS; methylcitrate synthase; methylcitrate synthetase; propanoyl-CoA:oxaloacetate C-propanoyltransferase (thioester-hydrolysing, 1-carboxyethyl-forming)): H2O + Oxaloacetate + Propionyl-CoA = CoA + H+ + (2S,3S)-2-hydroxybutane-1,2,3-tricarboxylate
- VMH MCITS: Water + Oxaloacetate + Propanoyl-CoA => h + 2-methylcitrate(3-) + Coenzyme A
